# GEMIN6-GEMIN7-STRAP complex, SMN-independent intermediate

Organism: Homo sapiens
Source: CORUM
Cell line: HeLa cells
Purification: coimmunoprecipitation; cosedimentation through density gradient
Reference: PMID 17640873

Gemin6, Gemin7, and UNRIP form a stable complex outside of the SMN complex in cells with reduced SMN.

Subunits (3):
- GEMIN6 (gem nuclear organelle associated protein 6): Gem-associated protein 6
- GEMIN7 (gem nuclear organelle associated protein 7): Gem-associated protein 7
- STRAP (serine/threonine kinase receptor associated protein): Serine-threonine kinase receptor-associated protein

Synonyms: GEMIN6-GEMIN7-UNRIP complex, SMN-independent intermediate
Functions: cytoplasm; Gemin6-Gemin7-unrip complex
